Category: desmosomal cadherin
Organism: Homo sapiens
Source: Almen2009, functional category of intercellular communication
Parent category: cell adhesion

Members (7):
1. DSC1, DSC2, DSC3, DSG1, DSG2, DSG3, DSG4